EC 2.7.11.24: mitogen-activated protein kinase (BRENDA) (part 3 of 24)

Protein (continued):
- spm1 (Q92398); Schizosaccharomyces pombe [Zaitsevskaya-Carter 1997, Toda 1996]
- sty1 (Q09892); Schizosaccharomyces pombe [Shiozaki 1996, Millar 1995]
- TMKA (Q8J1Y8) (a mycoparasitic fungus of soilborne plant pathogens, e.g. S. rolfsii and R.solani, strain IMI 304061); Trichoderma virens [Mukherjee 2003]
- W5P0L9, W5Q1R8; Ovis aries [Ni 2015]
- X0JB59 (tropical race 4 54006); Fusarium oxysporum f. sp. cubense, Fusarium oxysporum f. sp. cubense XJZ2 [Ding 2015]

Reaction and mechanism:
- ATP + a [protein]-(L-serine/L-threonine) = ADP + a [protein]-(L-serine/L-threonine) phosphate (activation involves the activation loop, a polypeptide region outside the active site cleft, which is reversibly phosphorylated); eukaryota [Adams Joseph 2003]
- ATP + a [protein]-(L-serine/L-threonine) = ADP + a [protein]-(L-serine/L-threonine) phosphate (catalytic aspartate residue); Mammalia [Johnson 1996]
- ATP + a [protein]-(L-serine/L-threonine) = ADP + a [protein]-(L-serine/L-threonine) phosphate (reaction mechanism); eukaryota [Adams 2001]
- ATP + a [protein]-(L-serine/L-threonine) = ADP + a [protein]-(L-serine/L-threonine) phosphate (the kinetics of p38 MAPK follow a rapid-equilibrium random-order ternary-complex mechanism, the enzyme is highly specific for Ser-Pro or Thr-Pro motifs); Mus musculus [Szafranska 2005b]

Natural substrates and products:
- BMK1 may regulate signaling events distinct from those controlled by the ERK group of enzymes; Homo sapiens [Lee 1995]
- DAC2/FUS3 protein kinase is not essential for transcriptional activation of the mating pheromone response pathway; Saccharomyces cerevisiae [Fujimura 1992]
- DJNK signal transduction pathway mediates an immune response and morphogenesis; Drosophila melanogaster [Sluss 1996]
- ERK, but not p38 and JNK, is involved in TGF-beta production in macrophages, the phosphatidylserine-receptor is involved in the ERK signaling pathway, overview; Mus musculus [Otsuka 2005]
- ERK1 plays an essential role during the growth and differentiation; Dictyostelium discoideum [Gaskins 1994]
- FLAG-tagged Arabidopsis thaliana proteins AT1G78150, AT2G26530, AT3G11330, and AT4G38710 are good MPK3/6 substrates, but are poor substrates for the closely related Arabidopsis thaliana MPK4; Arabidopsis thaliana [Leissing 2016]
- Fus3, Kss1, and Hog1 function during the mating pheromone response, the switch of filamentous growth, and the response to high osmolarity, respectively, detailed pathway overview, MAPK signaling pathways and specificity, pathway sequestering mechanism modeling, separation via subcellular compartmentalization, temporal separation, scaffolding, combinatorial signaling, detailed overview; Saccharomyces cerevisiae [Schwartz 2004]
- Gpmk1 MAP kinase regulates the induction of secreted lipolytic enzymes; Fusarium graminearum, Fusarium graminearum 08. Jan [Jenczmionka 2005]
- Hog1 is related to osmotic stress; Saccharomyces cerevisiae [Zhu 2000]
- JNK is necessary for T-cell differentiation but not for naive T-cell activation; Mus musculus [Dong 2000]
- JNK1 is a component of a novel signal transduction pathway that is activated by oncoproteins and UV irradiation, JNK1 activation may play an important role in tumor promotion; Homo sapiens [Derijard 1994]
- JNK2 shows conformational flexibility in the MAP kinase insert and its involvement in the regulation of catalytic activity, the MAP kinase insert of JNK2 plays a role in the regulation of JNK2 activation, possibly by interacting with intracellular binding partners, overview; Homo sapiens [Shaw 2008]
- JUN N-terminal kinase signaling is required to initiate the cell shape change at the onset of the epithelial wound healing. The embryonic JUN N-terminal kinase gene cassette is induced at the edge of the wound; Drosophila melanogaster [Ramet 2002]
- Jnk3-mediated signalling pathway is an important component in the pathogenesis of glutamate neurotoxicity; Mus musculus [Yang 1997a]
- MAP kinase functions as an intermediate between MPF and the interphase-M phase transition of microtubule organization; Xenopus laevis [Gotoh 1991]
- MAP kinase, ERK-A is required downstream of raf in the Sev signal transduction pathway; Drosophila melanogaster [Biggs 1994]
- MAP kinases are essential signaling molecules that mediate many cellular effects of growth factors, cytokines, and stress stimuli; Mus musculus [Zhang 2008]
- MAPK cascades play a key role in plant growth and development as well as in biotic and abiotic stress responses; Pisum sativum [Ortiz-Masia 2008]
- MAPK pathways overview, interaction of MAPKs and transcription factors, overview, the MAPKs act as structural adaptors and enzymatic activators in transcription complexes, e.g. ERK1 and ERK2 interact with AP1-complex, which is regulated via the all-trans retinoic acid receptor and TPA, overview; Mammalia [Edmunds 2004]
- MAPK pathways overview, the MAPKs act as structural adaptors and enzymatic activators in transcription complexes, e.g. Hog1p, Hot1p, and Sko1p, overview; Saccharomyces cerevisiae [Edmunds 2004]
- MAPKs are involved in the upstream regulation of inducible nitric oxide synthase, iNOS; Mus musculus [Lee 2008a]
- MAPKs play a pivotal role in signal transduction; Homo sapiens [Hsu 2004]
- MAPKs, e.g. p38, play a key role in the transductin of biological signals from cell surface receptors, through the cytoplasm, to the transcriptional machinery in the nucleus; Homo sapiens [Pelaia 2003]
- MKK4 is a JNK activator in vivo and an essential component of the JNK signal transduction pathway; Mus musculus [Yang 1997b]
- MPK6 interacts with gamma-tubulin and co-sediments with plant microtubules polymerized in vitro. The active form of MAP kinase is enriched with microtubules and follows similar dynamics to gamma-tubulin, moving from poles to midzone during the anaphase-to-telophase transition; Arabidopsis thaliana [Kohoutova 2015]
- PMK1 is part of a highly conserved MAP kinase signal transduction pathway that acts cooperatively with a cAMP signaling pathway for fungal pathogenesis; Pyricularia grisea [Xu 1996]
- RKK, RK, and MAPKAP kinase-2 constitute a new stress-activated signal transduction pathway in vertebrates that is distinct from the classical MAPK cascade; Xenopus laevis [Rouse 1994]
- The mitogen-activated protein kinase p38 is a key regulator in the signaling pathways controlling the production of pro-inflammatory cytokines such as TNF-alpha and IL-1beta; Homo sapiens [Cogan 2008]
- UNC-16 may regulate the localization of vesicular cargo by integrating JNK signaling and kinesin-1 transport; Caenorhabditis elegans [Byrd 2001]
- activated p39 MAPK inhibits steroid synthesis in adrenocortical Y1-BS1 cells, overview; Mus musculus [Abidi 2008]
- activation of JNK facilitates tumour necrosis factor-induced cell death. The p38 mitogen-activated protein kinase pathway is induced by TNF-stimulation, but it is not involved in TNF-induced cell death. p38alpha MAPK inhibits JNK activation and collaborates with IkappaB kinase 2 to prevent endotoxin-induced liver failure. p38alpha MAPK inhibits MKK4, and MKK3/6, regulation, overview; Mus musculus, Mus musculus C57BL/6 [Heinrichsdorff 2008]
- acts downstream of the Wis1 MAP kinase kinase to control cell size at division in fission yeast; Schizosaccharomyces pombe [Millar 1995]
- arsenic trioxide induces apoptosis and mitogen-activated protein kinases in promyelocytes and cancer cells. It enhances adhesion, migration, phagocytosis, release, and activity of gelatinase and degranulation of secretory, specific, and gelatinase, but not azurophilic granules, and is dependent upon activation of p38 and/or JNK. Activation of p38 and JNK is not associated with the ability of arsenic trioxide to induce human neutrophil apoptosis, overview; Homo sapiens [Binet 2008]
- cadmium induces neuronal apoptosis in part through activation of Erk1, Cd-induced reactive oxygen species inhibit serine/threonine protein phosphatases 2A and 5, PP2A andPP5, leading to activation of Erk1 pathway, mechanism, overview; Rattus norvegicus, Homo sapiens [Chen 2008]
- cadmium induces neuronal apoptosis in part through activation of Erk2, Cd-induced reactive oxygen species inhibit serine/threonine protein phosphatases 2A and 5, PP2A andPP5, leading to activation of Erk2 pathway, mechanism, overview; Homo sapiens, Rattus norvegicus [Chen 2008]
- cadmium induces neuronal apoptosis in part through activation of JNK, Cd-induced reactive oxygen species inhibit serine/threonine protein phosphatases 2A and 5, PP2A andPP5, leading to activation of JNK pathway, mechanism, overview; Homo sapiens, Rattus norvegicus [Chen 2008]
- ceramide activation of mitochondrial p38 mitogen-activated protein kinase is a potential mechanism for loss of mitochondrial transmembrane potential and apoptosis; Gallus gallus [Kong 2005]
- conjugation, meiosis, and the osmotic stress response are regulated by Spc1 kinase through Atf1 transcription factor in fission yeast; Schizosaccharomyces pombe [Shiozaki 1996]
- dorsal closure, a morphogenetic movement during Drosophila embryogenesis, is controlled by the Drosophila JNK pathway, D-Fos and the phosphatase Puckered; Drosophila melanogaster [Zeitlinger 1999]
- during Drosophila embryogenesis, ectodermal cells of the lateral epithelium stretch in a coordinated fashion to internalize the amnioserosa cells and close the embryo dorsally. This process, dorsal closure, requires two signaling pathways: the Drosophila Jun-amino-terminal kinase pathway and the Dpp pathway; Drosophila melanogaster [Riesgo-Escovar 1997]
- enzyme functions as a part of the fission yeast growth control pathway; Schizosaccharomyces pombe [Toda 1991]
- enzyme is activated by cellular stresses and plays an important role in regulating gene expression; Homo sapiens [Wang 1997a]
- enzyme is activated in response to a variety of cellular stresses and is involved in apoptosis in neurons; Caenorhabditis elegans [Kawasaki 1999]
- enzyme is implicated in signal transduction pathways; Homo sapiens [Gonzalez 1992]
- enzyme is involved in growth control pathway; Saccharomyces cerevisiae [Courchesne 1989]
- enzyme is involved in polarized cell growth; Saccharomyces cerevisiae [Mazzoni 1993]
- enzyme is involved in the signal transduction pathway initiated by proinflammatory cytokines and UV radiation; Homo sapiens [Sluss 1994]
- enzyme is part of mitogen-activated protein kinase pathways, crosstalk and regulation mechanism, overview; eukaryota [Hunter 1995]
- enzyme is required for restoring the osmotic gradient across the cell membrane; Saccharomyces cerevisiae [Brewster 1993]
- enzyme is required for spore wall assembly; Saccharomyces cerevisiae [Krisak 1994]
- enzyme is required for the transition from mitosis into conjugation; Saccharomyces cerevisiae [Elion 1990]
- enzyme may function to modulate Dpp signaling; Drosophila melanogaster [Adachi-Yamada 1999]
- enzyme plays a pivotal role in a variety of signal transduction pathways; Schizosaccharomyces pombe [Gotoh 1993]
- enzyme plays an important role in egg maturation or ectogenetic early development; Cyprinus carpio [Hashimoto 1997]
- functions of D-p38 is to attenuate antimicrobial peptide gene expression following exposure to lipopolysaccharide; Drosophila melanogaster [Han 1998a]
- kinase activation may play a role in the mitogenic induction of symbiotic root nodules on alfalfa by Rhizobium signal molecules; Medicago sativa [Duerr 1993]
- p38 MAP kinase inhibitor SB203580 decreases TNF-alpha-mediated DNA binding activity of NF-?B, which is is involved in p38MAP kinase-mediated control of the MMP-9 gene in 5637 cells, overview; Homo sapiens [Lee 2008b]
- p38 MAP kinase mediates the activation of neutrophils and repression of TNF-alpha-induced apoptosis in response to inhibition by plasma opsonized crystals of calcium diphosphate dihydrate, p38 MAP kinase is involved in apoptosis of neutrophils, regulation overview; Homo sapiens [Tudan 2004]
- p38 MAPK is a central signaling molecule in many proinflammatory pathways, regulating the cellular response to a multitude of external stimuli including heat, ultraviolet radiation, osmotic shock, and a variety of cytokines especially interleukin-1beta and tumor necrosis factor alpha; Homo sapiens [Pettus 2008]
- p38 MAPK is induced in response to environmental stress, it is implicated in diverse cellular processes, including cell proliferation, differentiation, and survival of differentiated cells in the central nervous system, expression profile and roles of p38 MAPK in the developing brain, overview. Inhibitors of p38 mitogen-activated protein kinase enhance proliferation of mouse neural stem cells, overview; Mus musculus [Sato 2008]
- p38 MAPK, ERK1, and ERK2 are involved in regulation of connective tissue growth factor, CTGF, in chondrocyte maturation and function, particularly in the hypertrophic zone, as part of the retinoid and BMP signaling pathways, overview, p38 MAPK stimulates CTGF expression, while ERK1 and ERK2 supress it; Gallus gallus [Shimo 2005]
- p38 MAPK, but not ERKs or JNKs, regulates the serotonin transporter, SERT, and subsequent signaling induced by 5-hydroxytryptamine, overview; Rattus norvegicus [Samuvel 2005]
- p38 isozymes are involved in multiple cellular functions such as cell proliferation, cell differentiation, apoptosis, and inflammation response, p38 expression and activity in signaling in erythroid cells is independent of erythropoietin; Homo sapiens [Uddin 2004]
- p38-delta is activated by environmental stress, extracellular stimulants, and MAPK kinase-3, -4, -6, and -7, suggesting that p38-delta is a unique stress-responsive protein kinase; Rattus norvegicus [Hu 1999]
- p493F12 gene maps to the human chromosome 21q21 region, a region that may be important in the pathogenesis of AD and Down's syndrome; Homo sapiens [Mohit 1995]
- possible role of asymmetric p38 activation in zebrafish in symmetric and synchronous cleavage; Danio rerio [Fujii 2000]
- promoting influence of JNK-1 on both nuclear DAF-16 translocations and DAF-16 target gene sod-3, encoding superoxide dismutase 3, expressions within peripheral, non-neuronal tissue, JNK-1 modulates the intestinal stress-induced translocation of DAF-16 from the cytosol into the cell nucleus. JNK-1 is controlled by the MAPK JKK-1 under heat stress; Caenorhabditis elegans [Wolf 2007]
- regulation mechanism of p38 MAPK activity involving the protein kinases MKK3, MKK4, and MKK6, overview; Mus musculus [Brancho 2003]
- signal transduction in Saccharomyces cerevisiae requires Tyr and Thr phosphorylation of FUS3 and KSS1; Saccharomyces cerevisiae [Gartner 1992]
- signaling pathway, including ERK, regulation, overview; Homo sapiens [Werry 2005]
- signaling pathways overview, the enzyme is important in transduction of external stimuli and signals from the cell membrane to nuclear and other intracellular targets, the enzyme is involved in regulation of several cellular processes in cell growth, differentiation, development cell cycle, death and survival, the enzyme is also involved in pathogenesis of several processes in the heart, e.g. hypertrophy, ischemic and reperfusion injury, aas well as in cardioprotection, the MAPK family enzymes have regulatory function in the myocardium, overview; Homo sapiens, Rattus norvegicus [Ravingerova 2003]
- signaling pathways overview, the enzyme is important in transduction of external stimuli and signals from the cell membrane to nuclear and other intracellular targets, the enzyme is involved in regulation of several cellular processes in cell growth, differentiation, development cell cycle, death and survival, the enzyme is also involved in pathogenesis of several processes in the heart, e.g. hypertrophy, ischemic and reperfusion injury, as well as in cardioprotection, the MAPK family enzymes have regulatory function in the myocardium, overview; Mus musculus, Sus scrofa, Oryctolagus cuniculus, Canis lupus familiaris [Ravingerova 2003]
- spatiotemporal control of the Ras/ERK MAP kinase signaling pathway, involving multiple factors, is a key factor for determining the specificity of cellular responses including cell proliferation, cell differentiation, and cell survival, the fidelity of the signaling is regulated by docking interactions and by scaffolding, molecular mechanism of negative regulation of Ras/ERK signaling; vertebrata, Danio rerio [Torii 2004]
- stress-activated MAP kinase regulates morphogenesis in Schizosaccharomyces pombe; Schizosaccharomyces pombe [Zaitsevskaya-Carter 1997]
- tert-butyl hydroperoxide activation of MAPK might be involved in vascular dysfunction in oxidative stress responses and the vascular inflammatory process; Rattus norvegicus [Lee 2005]
- the JNK pathway is conserved and it is involved in controlling cell morphogenesis in Drosophila; Drosophila melanogaster [Riesgo-Escovar 1996]
- the adaptor protein Ste50 functions in multiple MAP kinase pathways, each with unique dynamical and developmental properties. Hog1 activity is transient and promotes cell adaptation to osmotic stress, Ste50 is a target for feedback regulation of the two pathways, overview. Hog1 mediates gene induction, e.g. the Ty1 or TEC1 promoters, overview; Saccharomyces cerevisiae [Hao 2008]
- the adaptor protein Ste50 functions in multiple MAP kinase pathways, each with unique dynamical and developmental properties. Kss1 activity is sustained and promotes invasive growth, Ste50 is a target for feedback regulation of the two pathways, overview. Kss1 mediates gene induction, e.g. the Ty1 or TEC1 promoters, overview; Saccharomyces cerevisiae [Hao 2008]
- the enzyme functions as a Scaffold factor in the JNK signaling pathway; Mus musculus [Ito 1999]
- the enzyme is involved in biocontrol properties and repression of conidiation of the fungal hosts in the dark, effects of wild-type and mutant enzymes on host growth, morphology, and conidiation, overview; Trichoderma virens [Mukherjee 2003]
- the enzyme is involved in regulating the response of eukaryotic cells to extracellular signals; Rattus norvegicus [Boulton 1990]

References:
[Hunter 1995] Hunter, T. Protein kinases and phosphatases: the yin and yang of protein phosphorylation and signaling (1995), Cell, 80, 225-236.
[Johnson 1996] Johnson, L.N.; Noble, M.E.M.; Owen, D.J. Active and inactive protein kinases: structural basis for regulation (1996), Cell, 85, 149-158.
[Adams Joseph 2003] Adams Joseph, A. Activation loop phosphorylation and catalysis in protein kinases: is there functional evidence for the autoinhibitor model? (2003), Biochemistry, 42, 601-607.
[Adams 2001] Adams, J.A. Kinetic and catalytic mechanisms of protein kinases (2001), Chem. Rev., 101, 2271-2290.
[Hu 1999] Hu, M.C.; Wang, Y.P.; Mikhail, A.; Qiu, W.R.; Tan, T.H. Murine p38-delta mitogen-activated protein kinase, a developmentally regulated protein kinase that is activated by stress and proinflammatory cytokines (1999), J. Biol. Chem., 274, 7095-7102.
[Wang 1997a] Wang, X.S.; Diener, K.; Manthey, C.L.; Wang, S.; Rosenzweig, B.; Bray, J.; Delaney, J.; Cole, C.N.; Chan-Hui, P.Y.; Mantlo, N.; Lichenstein, H.S.; Zukowski, M.; Yao, Z. Molecular cloning and characterization of a novel p38 mitogen-activated protein kinase (1997), J. Biol. Chem., 272, 23668-23674.
[Hashimoto 1997] Hashimoto, H.; Matsuo, Y.; Yokoyama, Y.; Toyohara, H.; Sakaguchi, M. Structure and expression of carp mitogen-activated protein kinases homologous to mammalian JNK/SAPK (1997), J. Biochem., 122, 381-386.
[Adachi-Yamada 1999] Adachi-Yamada, T.; Nakamura, M.; Irie, K.; Tomoyasu, Y.; Sano, Y.; Mori, E.; Goto, S.; Ueno, N.; Nishida, Y.; Matsumoto, K. P38 mitogen-activated protein kinase can be involved in transforming growth factor beta superfamily signal transduction in Drosophila wing morphogenesis (1999), Mol. Cell. Biol., 19, 2322-2329.
[Han 1998a] Han, Z.S.; Enslen, H.; Hu, X.; Meng, X.; Wu, I.H.; Barrett, T.; Davis, R.J.; Ip, Y.T. A conserved p38 mitogen-activated protein kinase pathway regulates Drosophila immunity gene expression (1998), Mol. Cell. Biol., 18, 3527-3539.
[Gartner 1992] Gartner, A.; Nasmyth, K.; Ammerer, G. Signal transduction in Saccharomyces cerevisiae requires tyrosine and threonine phosphorylation of FUS3 and KSS1 (1992), Genes Dev., 6, 1280-1292.
[Courchesne 1989] Courchesne, W.E.; Kunisawa, R.; Thorner, J. A putative protein kinase overcomes pheromone-induced arrest of cell cycling in S. cerevisiae (1989), Cell, 58, 1107-1119.
[Fujimura 1992] Fujimura, H.A. The DAC2/FUS3 protein kinase is not essential for transcriptional activation of the mating pheromone response pathway in Saccharomyces cerevisiae (1992), Mol. Gen. Genet., 235, 450-452.
[Elion 1990] Elion, E.A.; Grisafi, P.L.; Fink, G.R. FUS3 encodes a cdc2+/CDC28-related kinase required for the transition from mitosis into conjugation (1990), Cell, 60, 649-664.
[Boulton 1990] Boulton, T.G.; Yancopoulos, G.D.; Gregory, J.S.; Slaughter, C.; Moomaw, C.; Hsu, J.; Cobb, M.H. An insulin-stimulated protein kinase similar to yeast kinases involved in cell cycle control (1990), Science, 249, 64-67.
[Gotoh 1991] Gotoh, Y.; Moriyama, K.; Matsuda, S.; Okumura, E.; Kishimoto, T.; Kawasaki, H.; Suzuki, K.; Yahara, I.; Sakai, H.; Nishida, E. Xenopus M phase MAP kinase: isolation of its cDNA and activation by MPF (1991), EMBO J., 10, 2661-2668.
[Gonzalez 1992] Gonzalez, F.A.; Raden, D.L.; Rigby, M.R.; Davis, R.J. Heterogeneous expression of four MAP kinase isoforms in human tissues (1992), FEBS Lett., 304, 170-178.
[Gotoh 1993] Gotoh, Y.; Nishida, E.; Shimanuki, M.; Toda, T.; Imai, Y.; Yamamoto, M. Schizosaccharomyces pombe Spk1 is a tyrosine-phosphorylated protein functionally related to Xenopus mitogen-activated protein kinase (1993), Mol. Cell. Biol., 13, 6427-6434.
[Toda 1991] Toda, T.; Shimanuki, M.; Yanagida, M. Fission yeast genes that confer resistance to staurosporine encode an AP-1-like transcription factor and a protein kinase related to the mammalian ERK1/MAP2 and budding yeast FUS3 and KSS1 kinases (1991), Genes Dev., 5, 60-73.
[Brewster 1993] Brewster, J.L.; de Valoir, T.; Dwyer, N.D.; Winter, E.; Gustin, M.C. An osmosensing signal transduction pathway in yeast (1993), Science, 259, 1760-1763.
[Biggs 1994] Biggs, W.H.; Zavitz, K.H.; Dickson, B.; van der Straten, A.; Brunner, D.; Hafen, E.; Zipursky, S.L. The Drosophila rolled locus encodes a MAP kinase required in the sevenless signal transduction pathway (1994), EMBO J., 13, 1628-1635.
[Krisak 1994] Krisak, L.; Strich, R.; Winters, R.S.; Hall, J.P.; Mallory, M.J.; Kreitzer, D.; Tuan, R.S.; Winter, E. SMK1, a developmentally regulated MAP kinase, is required for spore wall assembly in Saccharomyces cerevisiae (1994), Genes Dev., 8, 2151-2161.
[Gaskins 1994] Gaskins, C.; Maeda, M.; Firtel, R.A. Identification and functional analysis of a developmentally regulated extracellular signal-regulated kinase gene in Dictyostelium discoideum (1994), Mol. Cell. Biol., 14, 6996-7012.
[Derijard 1994] Derijard, B.; Hibi, M.; Wu, I.H.; Barrett, T.; Su, B.; Deng, T.; Karin, M.; Davis, R.J. JNK1: a protein kinase stimulated by UV light and Ha-Ras that binds and phosphorylates the c-Jun activation domain (1994), Cell, 76, 1025-1037.
[Sluss 1994] Sluss, H.K.; Barrett, T.; Derijard, B.; Davis, R.J. Signal transduction by tumor necrosis factor mediated by JNK protein kinases (1994), Mol. Cell. Biol., 14, 8376-8384.
[Rouse 1994] Rouse, J.; Cohen, P.; Trigon, S.; Morange, M.; Alonso-Llamazares, A.; Zamanillo, D.; Hunt, T.; Nebreda, A.R. A novel kinase cascade triggered by stress and heat shock that stimulates MAPKAP kinase-2 and phosphorylation of the small heat shock proteins (1994), Cell, 78, 1027-1037.
[Mohit 1995] Mohit, A.A.; Martin, J.H.; Miller, C.A. P493F12 kinase: a novel MAP kinase expressed in a subset of neurons in the human nervous system (1995), Neuron, 14, 67-78.
[Ramet 2002] Ramet, M.; Lanot, R.; Zachary, D.; Manfruelli, P. JNK signaling pathway is required for efficient wound healing in Drosophila (2002), Dev. Biol., 241, 145-156.
[Zeitlinger 1999] Zeitlinger, J.; Bohmann, D. Thorax closure in Drosophila: involvement of Fos and the JNK pathway (1999), Development, 126, 3947-3956.
[Riesgo-Escovar 1997] Riesgo-Escovar, J.R.; Hafen, E. Drosophila Jun kinase regulates expression of decapentaplegic via the ETS-domain protein Aop and the AP-1 transcription factor DJun during dorsal closure (1997), Genes Dev., 11, 1717-1727.
[Sluss 1996] Sluss, H.K.; Han, Z.; Barrett, T.; Davis, R.J.; Ip, Y.T. A JNK signal transduction pathway that mediates morphogenesis and an immune response in Drosophila (1996), Genes Dev., 10, 2745-2758.
[Riesgo-Escovar 1996] Riesgo-Escovar, J.R.; Jenni, M.; Fritz, A.; Hafen, E. The Drosophila Jun-N-terminal kinase is required for cell morphogenesis but not for DJun-dependent cell fate specification in the eye (1996), Genes Dev., 10, 2759-2768.
[Mazzoni 1993] Mazzoni, C.; Zarov, P.; Rambourg, A.; Mann, C. The SLT2 (MPK1) MAP kinase homolog is involved in polarized cell growth in Saccharomyces cerevisiae (1993), J. Cell. Biol., 123, 1821-1833.
[Duerr 1993] Duerr, B.; Gawienowski, M.; Ropp, T.; Jacobs, T. MsERK1: a mitogen-activated protein kinase from a flowering plant (1993), Plant Cell, 5, 87-96.
[Shiozaki 1996] Shiozaki, K.; Russell, P. Conjugation, meiosis, and the osmotic stress response are regulated by Spc1 kinase through Atf1 transcription factor in fission yeast (1996), Genes Dev., 10, 2276-2288.
[Millar 1995] Millar, J.B.; Buck, V.; Wilkinson, M.G. Pyp1 and Pyp2 PTPases dephosphorylate an osmosensing MAP kinase controlling cell size at division in fission yeast (1995), Genes Dev., 9, 2117-2130.
[Lee 1995] Lee, J.D.; Ulevitch, R.J.; Han, J. Primary structure of BMK1: a new mammalian map kinase (1995), Biochem. Biophys. Res. Commun., 213, 715-724.
[Ito 1999] Ito, M.; Yoshioka, K.; Akechi, M.; Yamashita, S.; Takamatsu, N.; Sugiyama, K.; Hibi, M.; Nakabeppu, Y.; Shiba, T.; Yamamoto, K.I. JSAP1, a novel jun N-terminal protein kinase (JNK)-binding protein that functions as a Scaffold factor in the JNK signaling pathway (1999), Mol. Cell. Biol., 19, 7539-7548.
[Yang 1997a] Yang, D.D.; Kuan, C.Y.; Whitmarsh, A.J.; Rincon, M.; Zheng, T.S.; Davis, R.J.; Rakic, P.; Flavell, R.A. Absence of excitotoxicity-induced apoptosis in the hippocampus of mice lacking the Jnk3 gene (1997), Nature, 389, 865-870.
[Byrd 2001] Byrd, D.T.; Kawasaki, M.; Walcoff, M.; Hisamoto, N.; Matsumoto, K.; Jin, Y. UNC-16, a JNK-signaling scaffold protein, regulates vesicle transport in C. elegans (2001), Neuron, 32, 787-800.
[Kawasaki 1999] Kawasaki, M.; Hisamoto, N.; Iino, Y.; Yamamoto, M.; Ninomiya-Tsuji, J.; Matsumoto, K. A Caenorhabditis elegans JNK signal transduction pathway regulates coordinated movement via type-D GABAergic motor neurons (1999), EMBO J., 18, 3604-3615.
[Dong 2000] Dong, C.; Yang, D.D.; Tournier, C.; Whitmarsh, A.J.; Xu, J.; Davis, R.J.; Flavell, R.A. JNK is required for effector T-cell function but not for T-cell activation (2000), Nature, 405, 91-94.
[Yang 1997b] Yang, D.; Tournier, C.; Wysk, M.; Lu, H.T.; Xu, J.; Davis, R.J.; Flavell, R.A. Targeted disruption of the MKK4 gene causes embryonic death, inhibition of c-Jun NH2-terminal kinase activation, and defects in AP-1 transcriptional activity (1997), Proc. Natl. Acad. Sci. USA, 94, 3004-3009.
[Xu 1996] Xu, J.R.; Hamer, J.E. MAP kinase and cAMP signaling regulate infection structure formation and pathogenic growth in the rice blast fungus Magnaporthe grisea (1996), Genes Dev., 10, 2696-2706.
[Zaitsevskaya-Carter 1997] Zaitsevskaya-Carter, T.; Cooper, J.A. Spm1, a stress-activated MAP kinase that regulates morphogenesis in S. pombe (1997), EMBO J., 16, 1318-1331.
[Toda 1996] Toda, T.; Dhut, S.; Superti-Furga, G.; Gotoh, Y.; Nishida, E.; Sugiura, R.; Kuno, T. The fission yeast pmk1+ gene encodes a novel mitogen-activated protein kinase homolog which regulates cell integrity and functions coordinately with the protein kinase C pathway (1996), Mol. Cell. Biol., 16, 6752-6764.
[Fujii 2000] Fujii, R.; Yamashita, S.; Hibi, M.; Hirano, T. Asymmetric p38 activation in zebrafish: its possible role in symmetric and synchronous cleavage (2000), J. Cell. Biol., 150, 1335-1348.
[Werry 2005] Werry, T.D.; Gregory, K.J.; Sexton, P.M.; Christopoulos, A. Characterization of serotonin 5-HT2C receptor signaling to extracellular signal-regulated kinases 1 and 2 (2005), J. Neurochem., 93, 1603-1615.
[Zhu 2000] Zhu, H.; Klemic, J.F.; Chang, S.; Bertone, P.; Casamayor, A.; Klemic, K.G.; Smith, D.; Gerstein, M.; Reed, M.A.; Snyder, M. Analysis of yeast protein kinases using protein chips (2000), Nat. Genet., 26, 283-289.
[Schwartz 2004] Schwartz, M.A.; Madhani, H.D. Principles of MAP kinase signaling specificity in Saccharomyces cerevisiae (2004), Annu. Rev. Genet., 38, 725-748.
[Otsuka 2005] Otsuka, M.; Goto, K.; Tsuchiya, S.; Aramaki, Y. Phosphatidylserine-specific receptor contributes to TGF-beta production in macrophages through a MAP kinase, ERK (2005), Biol. Pharm. Bull., 28, 1707-1710.
[Tudan 2004] Tudan, C.; Jackson, J.K.; Higo, T.T.; Hampong, M.; Pelech, S.L.; Burt, H.M. Calcium pyrophosphate dihydrate crystal associated induction of neutrophil activation and repression of TNF-alpha-induced apoptosis is mediated by the p38 MAP kinase (2004), Cell. Signal., 16, 211-221.
[Hsu 2004] Hsu, C.Y.; Bristow, R.; Cha, M.S.; Wang, B.G.; Ho, C.L.; Kurman, R.J.; Wang, T.L.; Shih Ie, M. Characterization of active mitogen-activated protein kinase in ovarian serous carcinomas (2004), Clin. Cancer Res., 10, 6432-6436.
[Jenczmionka 2005] Jenczmionka, N.J.; Schafer, W. The Gpmk1 MAP kinase of Fusarium graminearum regulates the induction of specific secreted enzymes (2005), Curr. Genet., 47, 29-36.
[Pelaia 2003] Pelaia, G.; Cuda, G.; Vatrella, A.; Fratto, D.; Tagliaferri, P.; Maselli, R.; Costanzo, F.S.; Marsico, S.A. Mitogen-activated protein kinases: new molecular targets for pharmacological treatment of inflammatory lung diseases (2003), Curr. Med. Chem., 2, 131-141.
[Mukherjee 2003] Mukherjee, P.K.; Latha, J.; Hadar, R.; Horwitz, B.A. TmkA, a mitogen-activated protein kinase of Trichoderma virens, is involved in biocontrol properties and repression of conidiation in the dark (2003), Eukaryot. Cell, 2, 446-455.
[Szafranska 2005b] Szafranska, A.E.; Dalby, K.N. Kinetic mechanism for p38 MAP kinase alpha. A partial rapid-equilibrium random-order ternary-complex mechanism for the phosphorylation of a protein substrate (2005), FEBS J., 272, 4631-4645.
[Lee 2005] Lee, J.Y.; Yu, B.P.; Chung, H.Y. Activation mechanisms of endothelial NF-kappaB, IKK, and MAP kinase by tert-butyl hydroperoxide (2005), Free Radic. Res., 39, 399-409.
[Brancho 2003] Brancho, D.; Tanaka, N.; Jaeschke, A.; Ventura, J.J.; Kelkar, N.; Tanaka, Y.; Kyuuma, M.; Takeshita, T.; Flavell, R.A.; Davis, R.J. Mechanism of p38 MAP kinase activation in vivo (2003), Genes Dev., 17, 1969-1978.
[Torii 2004] Torii, S.; Nakayama, K.; Yamamoto, T.; Nishida, E. Regulatory mechanisms and function of ERK MAP kinases (2004), J. Biochem., 136, 557-561.
[Shimo 2005] Shimo, T.; Koyama, E.; Sugito, H.; Wu, C.; Shimo, S.; Pacifici, M. Retinoid signaling regulates CTGF expression in hypertrophic chondrocytes with differential involvement of MAP kinases (2005), J. Bone Miner. Res., 20, 867-877.
[Edmunds 2004] Edmunds, J.W.; Mahadevan, L.C. MAP kinases as structural adaptors and enzymatic activators in transcription complexes (2004), J. Cell Sci., 117, 3715-3723.
[Samuvel 2005] Samuvel, D.J.; Jayanthi, L.D.; Bhat, N.R.; Ramamoorthy, S. A role for p38 mitogen-activated protein kinase in the regulation of the serotonin transporter: evidence for distinct cellular mechanisms involved in transporter surface expression (2005), J. Neurosci., 25, 29-41.
[Ravingerova 2003] Ravingerova, T.; Barancik, M.; Strniskova, M. Mitogen-activated protein kinases: a new therapeutic target in cardiac pathology (2003), Mol. Cell. Biochem., 247, 127-138.
[Kong 2005] Kong, J.Y.; Klassen, S.S.; Rabkin, S.W. Ceramide activates a mitochondrial p38 mitogen-activated protein kinase: a potential mechanism for loss of mitochondrial transmembrane potential and apoptosis (2005), Mol. Cell. Biochem., 278, 39-51.
[Uddin 2004] Uddin, S.; Ah-Kang, J.; Ulaszek, J.; Mahmud, D.; Wickrema, A. Differentiation stage-specific activation of p38 mitogen-activated protein kinase isoforms in primary human erythroid cells (2004), Proc. Natl. Acad. Sci. USA, 101, 147-152.
[Wolf 2007] Wolf, M.; Nunes, F.; Henkel, A.; Heinick, A.; Paul, R.J. The MAP kinase JNK-1 of Caenorhabditis elegans: Location, activation, and influences over temperature-dependent insulin-like signaling, stress responses, and fitness (2007), J. Cell. Physiol., 214, 721-729.
[Cogan 2008] Cogan, D.A.; Aungst, R.; Breinlinger, E.C.; Fadra, T.; Goldberg, D.R.; Hao, M.H.; Kroe, R.; Moss, N.; Pargellis, C.; Qian, K.C.; Swinamer, A.D. Structure-based design and subsequent optimization of 2-tolyl-(1,2,3-triazol-1-yl-4-carboxamide) inhibitors of p38 MAP kinase (2008), Bioorg. Med. Chem. Lett., 18, 3251-3255.
[Lee 2008a] Lee, P.Y.; Tsai, P.S.; Huang, Y.H.; Huang, C.J. Inhibition of toll-like receptor-4, nuclear factor-kappaB and mitogen-activated protein kinase by lignocaine may involve voltage-sensitive sodium channels (2008), Clin. Exp. Pharmacol. Physiol., 35, 1052-1058.
[Heinrichsdorff 2008] Heinrichsdorff, J.; Luedde, T.; Perdiguero, E.; Nebreda, A.R.; Pasparakis, M. p38alpha MAPK inhibits JNK activation and collaborates with IkappaB kinase 2 to prevent endotoxin-induced liver failure (2008), EMBO Rep., 9, 1048-1054.
[Chen 2008] Chen, L.; Liu, L.; Huang, S. Cadmium activates the mitogen-activated protein kinase (MAPK) pathway via induction of reactive oxygen species and inhibition of protein phosphatases 2A and 5 (2008), Free Radic. Biol. Med., 45, 1035-1044.
[Lee 2008b] Lee, S.J.; Park, S.S.; Lee, U.S.; Kim, W.J.; Moon, S.K. Signaling pathway for TNF-alpha-induced MMP-9 expression: Mediation through p38 MAP kinase, and inhibition by anti-cancer molecule magnolol in human urinary bladder cancer 5637 cells (2008), Int. Immunopharmacol., 8, 1821-1826.
[Zhang 2008] Zhang, Y.Y.; Mei, Z.Q.; Wu, J.W.; Wang, Z.X. Enzymatic activity and substrate specificity of mitogen-activated protein kinase p38alpha in different phosphorylation states (2008), J. Biol. Chem., 283, 26591-26601.
[Hao 2008] Hao, N.; Zeng, Y.; Elston, T.C.; Dohlman, H.G. Control of MAP kinase specificity by feedback phosphorylation of a shared adaptor protein Ste50 (2008), J. Biol. Chem., 283, 33798-33802.
[Abidi 2008] Abidi, P.; Zhang, H.; Zaidi, S.M.; Shen, W.J.; Leers-Sucheta, S.; Cortez, Y.; Han, J.; Azhar, S. Oxidative stress-induced inhibition of adrenal steroidogenesis requires participation of p38 mitogen-activated protein kinase signaling pathway (2008), J. Endocrinol., 198, 193-207.
[Binet 2008] Binet, F.; Girard, D. Novel human neutrophil agonistic properties of arsenic trioxide: involvement of p38 mitogen-activated protein kinase and/or c-jun NH2-terminal MAPK but not extracellular signal-regulated kinases-1/2 (2008), J. Leukoc. Biol., 84, 1613-1622.
[Pettus 2008] Pettus, L.H.; Xu, S.; Cao, G.Q.; Chakrabarti, P.P.; Rzasa, R.M.; Sham, K.; Wurz, R.P.; Zhang, D.; Middleton, S.; Henkle, B.; Plant, M.H.; Saris, C.J.; Sherman, L.; Wong, L.M.; Powers, D.A.; Tudor, Y.; Yu, V.; Lee, M.R.; Syed, R.; Hsieh, F.; Tasker, A.S. 3-amino-7-phthalazinylbenzoisoxazoles as a novel class of potent, selective, and orally available inhibitors of p38alpha mitogen-activated protein kinase (2008), J. Med. Chem., 51, 6280-6292.
[Shaw 2008] Shaw, D.; Wang, S.M.; Villasenor, A.G.; Tsing, S.; Walter, D.; Browner, M.F.; Barnett, J.; Kuglstatter, A. The crystal structure of JNK2 reveals conformational flexibility in the MAP kinase insert and indicates its involvement in the regulation of catalytic activity (2008), J. Mol. Biol., 383, 885-893.
[Sato 2008] Sato, K.; Hamanoue, M.; Takamatsu, K. Inhibitors of p38 mitogen-activated protein kinase enhance proliferation of mouse neural stem cells (2008), J. Neurosci. Res., 86, 2179-2189.
[Ortiz-Masia 2008] Ortiz-Masia, D.; Perez-Amador, M.A.; Carbonell, P.; Aniento, F.; Carbonell, J.; Marcote, M.J. Characterization of PsMPK2, the first C1 subgroup MAP kinase from pea (Pisum sativum L.) (2008), Planta, 227, 1333-1342.
[Leissing 2016] Leissing, F.; Nomoto, M.; Bocola, M.; Schwaneberg, U.; Tada, Y.; Conrath, U.; Beckers, G.J. Substrate thiophosphorylation by Arabidopsis mitogen-activated protein kinases (2016), BMC Plant Biol., 16, 48.
[Kohoutova 2015] Kohoutova, L.; Kourova, H.; Nagy, S.K.; Volc, J.; Halada, P.; Meszaros, T.; Meskiene, I.; Boegre, L.; Binarova, P. The Arabidopsis mitogen-activated protein kinase 6 is associated with gamma-tubulin on microtubules, phosphorylates EB1c and maintains spindle orientation under nitrosative stress (2015), New Phytol., 207, 1061-1074.
[Ni 2015] Ni, H.; Sheng, X.; Cui, X.; Gu, M.; Liu, Y.; Qi, X.; Xing, S.; Guo, Y. Epidermal growth factor-mediated mitogen-activated protein kinase3/1 pathway is conducive to in vitro maturation of sheep oocytes (2015), PLoS ONE, 10, e0120418.
[Ding 2015] Ding, Z.; Li, M.; Sun, F.; Xi, P.; Sun, L.; Zhang, L.; Jiang, Z. Mitogen-activated protein kinases are associated with the regulation of physiological traits and virulence in Fusarium oxysporum f. sp. cubense (2015), PLoS ONE, 10, e0122634.